Curated chemical-gene interactions, Comparative Toxicogenomics Database (part 1 of 7)
Organism: Mus musculus

The compound results in increased expression of mRNA:
- Aadat, Aars1, Aars2, Aasdhppt, Abat, Abca1, Abca2, Abca5, Abca8b, Abcb11, Abcb4, Abcb8, Abcc9, Abce1, Abcf3, Abcg2, Abhd17c, Abhd4, Abi3bp, Abt1, Abtb2, Acaa1b, Acad11, Acadl, Acadm, Acadvl, Acat1, Acat2, Soat2, Acat3, Acbd5, Acnat1, Acnat2, Acot12, Acox2, Acox3, Acp2, Acsf2, Acsl1, Acsl3, Acta1, Actg1, Actl6a, Actmap, Actn2, Actn4, Actr1b, Acvr1b, Acvr2a, Adam10, Adam11, Adamts13, Adamts4, Adamts7, Adamtsl2, Adck5, Adcy1, Adcy6, Adcy9, Adgra3, Adgrl2, Adk, Adora1, Adprs, Adrm1, Adtrp, Aen, Agmat, Ago1, Agpat2, Agtr1a, Agxt, Ahcyl2, Ahsp, Akap1, Akap17b, Akr1e1, Akr7a5, Akt1s1, Albfm1, Aldh5a1, Alg12, Alg2, Alg5, Als2cl, Alyref, Amacr, Amdhd1, Amfr, Amigo1, Ampd2, Amt, Anapc2, Anapc4, Ang, Ank1, Ankib1, Ankrd1, Ankrd13b, Ankrd27, Ankrd39, Ankrd40, Ankrd50, Ankrd52, Ankrd55, Ano10, Anp32a, Anp32e, Anxa7, Ap1b1, Ap2a1, Ap2a2, Ap2m1, Ap3d1, Ap3s1, Apba3, Apcs, Apex1, Apex2, Aph1b, Api5, Apoa1, Apoa4, Apoa5, Apob, Apoc4, Apof, Apoh, Apol7c, Apold1, Apon, Appl1, Aqp9, Araf, Arap1, Arcn1, Arel1, Arf1, Arf2, Arf3, Arfgap1, Arfgap2, Arfgap3, Arhgap23, Arhgap24, Arhgap35, Arhgap44, Arhgef1, Arhgef10, Arhgef10l, Arhgef19 (PMID 39298647)
- Arhgef5, Arhgef7, Arid1a, Arid1b, Arid3a, Arih2, Arl10, Arl2bp, Arl4a, Arl6ip4, Armcx3, Armcx5, Arsg, As3mt, Asap2, Asb1, Asb13, Asb8, Asns, Aspg, Asph, Atad3a, Atf6b, Atg101, Atg12, Atg13, Atg16l2, Atg2a, Atg7, Atl3, Atosb, Atp11a, Atp11c, Atp13a1, Atp2a2, Atp4a, Atp6v0a1, Atp6v0c, Atp6v1h, Atp8b1, Atp8b4, Atp8b5, Atp9a, Atr, Mmab, Atrn, Atxn10, Avpr1a, Axin2, Azgp1, B3galt1, B3gat3, B4galnt1, B4galt2, Baat, Babam1, Bace1, Bad, Bag4, Bag6, Baiap2, Bap1, Magi1, Batf2, Bbc3, Bbln, Bbs4, Bcap29, Bccip, Bckdk, Bcl3, Bcl9, Bclaf1, Bcor, Bdh1, Bend3, Bet1, Bhlha15, Bhmt, Bhmt2, Bik, Blcap, Blm, Blmh, Bloc1s5, Bltp1, Bltp3b, Bmal1, Bmi1, Bok, Bola1, Bola2, Bop1, Bpgm, Brd2, Brd9, Brix1, Brms1, Bscl2, Btd, Btg1, Btg2, Bub3, Bud31, Bysl, C1galt1, C1ql4, C1ra, C1rl, C2, C2cd5, C4b, C4bp, C8b, Cables1, Cacfd1, Cad, Cald1, Calm2, Caln1, Calr, Calu, Camk1d, Camk2g, Camsap3, Camta2, Capn10, Capn15, Caprin1, Carhsp1, Cars1, Catsper2, Catsperd, Cbs, Cbx2, Cbx4, Ccar1, Ccdc12, Ccdc122, Ccdc149, Ccdc157, Ccdc162, Ccdc25, Ccdc30, Ccdc6, Ccdc62, Ccdc68, Ccl28, Ccnf, Ccni, Ccnyl1, Ccpg1 (PMID 39298647)
- Ccs, Cct2, Cct3, Cct5, Cct6a, Cd164, Cd177, Cd1d1, Cd300ld, Cd302, Cd82, Cd83, Cda, Cdc25a, Cdc27, Cdc42bpa, Cdc42bpg, Cdc42ep5, Cdc42se2, Cdh1, Cdh2, Cdhr2, Cdhr5, Cdk2ap1, Cdk2ap2, Cdk5rap3, Cdo1, Cdpf1, Ceacam10, Ceacam2, Cebpa, Cebpd, Cenpb, Cenpm, Cep131, Cep170b, Cept1, Cerkl, Ces4a, Cfap298, Cfap53, Cflar, Cgn, Cgref1, Chchd10, Chd4, Chka, Chlsn, Chp1, Chpf2, Chrac1, Chrna2, Ciao1, Ciao2a, Cibar1, Cic, Cidec, Cilk1, Cimap1b, Cirbp, Ckm, Cks1b, Cks2, Clca3a1, Clcc1, Clcn7, Cldn1, Cldn2, Clec16a, Clic4, Clint1, Clip2, Clock, Clpp, Clpx, Cltb, Cltc, Cluh, Cmtm6, Cmtr1, Cnnm3, Cnot6, Cnot9, Cnpy3, Cntnap1, Coa8, Cobl, Cog3, Cog7, Cog8, Col4a1, Col4a2, Col5a3, Col6a6, Colec12, Colgalt1, Commd2, Commd7, Commd9, Comt, Copb1, Copb2, Copg1, Coprs, Cops5, Cops6, Coq8a, Coro1c, Cox15, Cox19, Cox6a2, Cpb2, Cpd, Cpeb2, Cpeb4, Cplane1, Cpn2, Cpne2, Cpne8, Cpox, Cpsf1, Cpsf3, Cpt1b, Cptp, Crat, Crb3, Creb3, Creb3l2, Crebzf, Creg1, Creld2, Crem, Crip2, Crk, Crnkl1, Crot, Crp, Crtc1, Crtc3, Csad, Csf2rb2, Csnk1g2, Cspg5, Csrp1, Csrp3, Cth, Ctsd, Ctse, Ctsf, Ctsz (PMID 39298647)
- Ctu2, Cul1, Cul2, Cul9, Cux1, Cxadr, Cxcl1, Cxcl12, Cxcl2, Cxcr2, Cxcr4, Cxxc5, Cycs, Cyp26b1, Cyp2c67, Cyp2d10, Cyp2d9, Cyp2f2, Cyp2j9, Cyp2u1, Cyp3a13, Cyp3a59, Cyp4a10, Cyp4a14, Cyp4a31, Cyp51, Cyp8b1, Dab1, Dact2, Dag1, Daglb, Dapk1, Dazap2, Dcaf15, Dcaf5, Dcaf7, Dclk2, Dctn2, Dcun1d4, Ddc, Ddhd1, Ddi2, Ddx1, Ddx39a, Ddx3y, Ddx46, Ddx49, Ddx54, Ddx56, Def8, Dennd10, Dennd2b, Dennd3, Dennd4a, Denr, Desi2, Dexi, Dgat1, Dgcr8, Dgkz, Dhrs4, Dhx16, Dhx29, Dhx32, Dhx33, Dhx36, Dhx40, Dhx9, Diaph1, Dicer1, Dip2c, Dis3l2, Dlc1, Dmac2l, Dna2, Dnai1, Dnaja3, Dnajb11, Dnajb9, Dnajc12, Dnajc17, Dnajc5, Dnm1l, Dnmt3b, Dnttip1, Dolk, Dop1a, Dot1l, Dpagt1, Dpf1, Dph1, Dph6, Dpp3, Dpp9, Dpy19l1, Dpy30, Dpys, Dram2, Dsp, Dtd2, Dtnb, Dtnbp1, Dtx4, Dus1l, Dusp1, Dusp10, Dusp5, Dusp8, Dynll1, Dynlrb1, Eaf1, Eapp, Ears2, Ecd, Ece1, Ech1, Echdc2, Eci1, Ecpas, Edem1, Edem3, Ednra, Eef2, Eef2kmt, Eefsec, Eepd1, Efcc1, Efna1, Efnb1, Efr3a, Ehhadh, Lbp, Ehmt2, Ei24, Eif1a, Eif1ad, Eif2ak2, Eif2ak3, Eif2b2, Eif2b4, Eif2b5, Eif2d, Eif2s3y, Eif3b, Eif3c, Eif3d, Eif3e, Eif3g, Eif3m, Eif4a1, Eif4b (PMID 39298647)
- Eif4ebp3, Eif4g2, Eif4g3, Eif4h, Eif5, Eif6, Elane, Elmo2, Eln, Elovl1, Elovl2, Elovl3, Elovl5, Elp1, Elp2, Elp3, Elp4, Emc3, Emd, Eme2, Emilin1, Eml3, Eml4, Emp2, Enc1, Enho, Eno1b, Enpp3, Enpp4, Entpd5, Entpd7, Epb41l1, Epb42, Ephb4, Ephx2, Epm2aip1, Epn2, Eprs1, Eps15, Eps8l2, Ercc3, Ercc6l2, Erh, Erlec1, Ermap, Ermardl2, Ermp1, Ero1b, Etfdh, Ethe1, Etnk1, Eva1a, Evi5, Ewsr1, Exoc3l4, Exoc5, Exosc7, Ext1, Extl1, F12, F9, Faap100, Faap20, Fads6, Fam110a, Fam114a1, Fam131c, Fam135a, Fam149a, Fam168a, Fam184a, Fam20a, Fam20b, Mims1, Mims2, Fam222a, Fam25a, Fam81a, Sack1h, Fam89a, Fam98a, Fan1, Farp1, Farsb, Fastk, Fbp1, Fbxl17, Fbxl9, Fbxo21, Fbxo22, Fbxo30, Fbxo36, Fbxo6, Fbxo8, Fbxw5, Fbxw9, Fdps, Fem1a, Fermt2, Fetub, Fga, Fgb, Fgf21, Fgfr4, Fgg, Fgl1, Fh1, Fhdc1, Fhip2a, Fibp, Ficd, Fignl2, Fkbp1a, Fkrp, Flad1, Flot1, Flot2, Flvcr2, Fmn2, Fnbp1, Fnbp1l, Fndc3a, Fndc3b, Fnta, Folr1, Foxa2, Foxp4, Foxq1, Fpgs, Frat1, Fsaf1, Fto, Ftsj3, Fus, Fxn, Fxr1, Fyb2, Fyco1, Fzd5, Fzd6, Fzd7, G0s2, G3bp2, G6pc3, Gaa, Gale, Galk1, Galnt1, Galnt2, Gapt (PMID 39298647)
- Gars1, Gas2l1, Gata4, Gatad2a, Gatd1, Gbf1, Gcgr, Gclc, Gclm, Gcnt4, Gdpd1, Gem, Get4, Gfer, Gfod2, Gfpt1, Gfra1, Ggt6, Gimap9, Gimd1, Gjb1, Gk, Gldc, Glg1, Glmn, Glt28d2, Gltpd2, Glyr1, Gmeb2, Gmppa, Gmppb, Gmps, Gnb1l, Gnl2, Gnl3l, Gnmt, Gnpat, Golga1, Golga4, Golph3l, Gorasp2, Gosr2, Got2, Gpatch1, Gpd1, Gpkow, Gpld1, Gpn2, Gps1, Gramd1c, Gramd4, Grb10, Grb14, Greb1l, Grhpr, Gripap1, Gsdmd, Gse1, Gsk3b, Gsn, Gspt1, Gstm4, Gtf2b, Gtf2e1, Gtf2f1, Gtf2ird1, Gtf3c1, Gucd1, Gucy2c, Guk1, Gypa, H1f0, H1f2, H2bc21, H2bc8, H3f3b, H6pd, Habp4, Hacd3, Hadha, Hadhb, Haghl, Hal, Hamp, Hapln4, Hars1, Haus4, Hba-a2, Hcfc1, Hdac5, Hdc, Hddc3, Hdhd3, Hdlbp, Heatr3, Hectd1, Hectd2, Helb, Helz2, Hemgn, Herc1, Herc4, Hexim1, Hfe, Hgf, Hgs, Higd2a, Hip1r, Hjv, Hlcs, Hmbs, Hmga1, Hmgb3, Hmgcl, Hmgcs1, Hmgcs2, Hmgxb3, Hmox2, Hnf1b, Hnf4a, Hnrnpab, Hnrnpd, Hnrnpdl, Hnrnph2, Hnrnpk, Hnrnpl, Hnrnpu, Hoga1, Hook1, Hook3, Hpx, Hrg, Hsd17b10, Hsd17b4, Hsd3b7, Hsdl2, Hsp90ab1, Hsp90b1, Hspa13, Hspa9, Hspb1, Htatip2, Huwe1, Hyal1, Hycc1, Iah1, Iars1, Ibtk, Icam1, Id2 (PMID 39298647)
- Id3, Id4, Ide, Idh3g, Idi1, Idua, Ier2, Ier5, Ifi27l2b, Ifi47, Ifitm2, Ifnar1, Ifngr2, Igfbp1, Igfbp2, Igsf11, Igsf23, Igsf5, Ihh, Iigp1c, Ik, Ikbip, Ikbke, Ikbkg, Ikzf4, Il1b, Il1rap, Il22ra1, Impact, Impdh1, Inca1, Inhbc, Inpp5b, Insc, Insig1, Insig2, Invs, Iqcc, Iqsec1, Irak2, Irf2bp2, Irgq, Irs1, Irs2, Isca1, Isoc2a, Isyna1, Itga5, Itga7, Itgb1bp1, Itih1, Itih2, Itih3, Itih4, Itih5, Itpa, Itpk1, Itpripl1, Itsn1, Jade2, Jmjd7, Jpt1, Jpt2, Kank1, Kansl2, Kat14, Kat6b, Kbtbd12, Kcnb1, Kcnc3, Kcnj14, Kcnj8, Kcnn1, Kcnt2, Kctd15, Kctd9, Kdelr2, Kdf1, Kdm2a, Kdm5d, Keap1, Keg1, Kel, Khsrp, Kif13b, Kif1b, Kif1c, Kifc3, Kirrel3, Klb, Klc2, Klf1, Klf9, Klhdc10, Klhdc3, Klhdc7b, Klhdc8a, Kng1, Kpna1, Kpna3, Kpna6, Kpnb1, Kras, Krcc1, Kremen1, Kti12, Kyat1, Kynu, Lacc1, Lad1, Lamp2, Large2, Larp1, Las1l, Lasp1, Ldb1, Ldlr, Ldlrap1, Leap2, Leo1, Lepr, Leprotl1, Lgals8, Lgals9, Lgalsl, Lgr5, Lhpp, Lig3, Lipa, Litaf, Llgl2, Lmna, Lmo4, Lnx2, Lonp2, Lpar6, Lpp, Lrch1, Lrfn3, Lrig1, Lrig2, Lrp10, Lrp5, Lrrc14, Lrrc20, Lrrc24, Lrrc3, Lrrc4c, Lrrc58, Lrrc59 (PMID 39298647)
- Lrrc8a, Lrrc8d, Lrrfip1, Lsg1, Lsm1, Lsm11, Lsm4, Lss, Ltbp4, Ltbr, Ltv1, Lypla2, Lyrm2, Lzts3, Mab21l4, Mad2l2, Maged1, Magee1, Magt1, Man2a2, Man2c1, Manbal, Manf, Mansc1, Map1lc3a, Map2k4, Map4k3, Map7, Map7d1, Mapk15, Mapk8ip3, Mapkapk2, Mapkbp1, Marchf2, Mark3, Mars1, Marveld2, Masp1, Masp2, Mast2, Mat1a, Mb21d2, Mbd1, Mbd6, Mbl1, Mblac2, Mcam, Mcph1, Mcrip1, Mcts2, Mcu, Mdfic2, Med15, Med16, Med19, Med23, Med24, Med25, Med27, Med28, Med8, Mef2d, Megf8, Meig1, Mettl1, Mettl26, Mettl27, Mfsd1, Mfsd12, Slc33a2, Mgat2, Mical2, Micos13, Micu1, Midn, Mif4gd, Miga1, Miga2, Mindy1, Mindy3, Mink1, Mkln1, Mlec, Mlkl, Mllt1, Mllt6, Mmp24os1, Mmp25, Mmp8, Mob3b, Mocos, Morf4l1, Morf4l2, Moxd1, Mpdz, Mphosph10, Mpi, Mpv17l2, Mpzl1, Mrap, Mreg, Mri1, Mrnip, Mroh1, Mrpl17, Mrpl20, Mrpl4, Mrpl43, Mrps18b, Mrps27, Mrps31, Mrps34, Mrto4, Msi2, Msmo1, Mst1, Mta1, Mta2, Mta3, Mtdh, Mtfr1l, Mthfr, Mtif2, Mtmr4, Mtnr1a, Mtor, Mtus1, Mtx3, Mug1, Mup10, Mup12, Mup9, Mustn1, Mvd, Mvk, Mvp, Mxd1, Mybbp1a, Mycn, Mydgf, Myh7b, Myh9, Mylip, Myo15b, Myo5b, Myo9b, Myorg, Myrf, Naa25, Naa40 (PMID 39298647)
- Nabp1, Naca, Nacc1, Nacc2, Nags, Nap1l1, Nars1, Nat10, Nat8, Nat8f5, Nav2, Nbeal2, Ncald, Nck1, Nckap1, Nckap5, Nckipsd, Nucleolin, Ncln, Ncoa5, Ndor1, Ndst1, Neb, Necab1, Nectin1, Nectin2, Nedd4l, Nek1, Nek6, Nek7, Nelfcd, Nenf, Net1, Nfatc3, Nfic, Nfkbib, Nfxl1, Ngdn, Ngf, Ngly1, Ngp, Nhp2, Nhsl1, Nid2, Nipal3, Nkiras1, Nktr, Nlrp12, Nme6, Nme7, Nmt1, Noc2l, Nod2, Nol11, Nol6, Nol9, Nolc1, Nomo1, Nop14, Nop53, Nop56, Nop58, Nopchap1, Nos1ap, Notch1, Notch2, Noxa1, Npas2, Nphp1, Nphp3, Npnt, Nprl3, Nr0b2, Nr1h2, Nr2c2ap, Nr2f6, Nrbp1, Nrbp2, Nsa2, Nsdhl, Nsfl1c, Nsmf, Nsun4, Nt5c2, Nt5c3b, Ntf3, Ntn1, Nuak1, Nuak2, Nubp2, Nudc, Nudcd1, Nudt1, Nudt18, Nudt19, Nudt4, Nudt8, Numa1, Nup210, Nup88, Nup93, Oaf, Oat, Oaz1, Obp2a, Olfm3, Onecut1, Onecut2, Oplah, Orai3, Orc3, Orm3, Ormdl3, Osbp, Osbpl11, Osgepl1, Ostc, Otub1, Oxa1l, Oxr1, P2rx4, P3h1, Pa2g4, Pabpc4, Pacsin3, Palld, Pals2, Papss1, Paqr3, Paqr9, Pard3b, Parl, Parp1, Parp10, Parp2, Paxx, Pbld2, Pbxip1, Pcbp1, Pcdh1, Pcgf2, Pck1, Pcnx3, Pcsk9, Pcx, Pdcd4, Pdcl, Pde4b, Pde4d, Pde9a (PMID 39298647)
- Pdgfa, Pdgfc, Pdgfrb, Pdia5, Pdilt, Pdk4, Pdlim1, Pdp1, Pecr, Peg3, Pelo, Pelp1, Perm1, Pex11g, Pex16, Pex19, Pex2, Pex39, Pex5, Pfkfb4, Pgam2, Pgls, Pglyrp2, Pgm3, Pgm5, Pgp, Pgrmc2, Phf21a, Phf5a, Phip, Phospho1, Pi4k2a, Pi4kb, Pid1, Piga, Pigt, Pik3c2g, Pik3r2, Pik3r3, Pim3, Pin1, Pip4k2b, Pip5k1c, Pir, Pisd, Pithd1, Pitpnb, Pitx3, Pja1, Pja2, Pkdcc, Pkhd1, Pla2g12b, Pla2g7, Plaa, Plbd1, Plbd2, Plcb3, Plcd3, Plec, Plekha1, Plekhb1, Plg, Plin2, Pllp, Plpp2, Plpp5, Plppr1, Plrg1, Plxna2, Plxnb1, Pm20d2, Pmm2, Pnkd, Pnkp, Pnpla6, Pnpla7, Pnpo, Pnrc1, Pnrc2, Pole4, Polr2e, Polr3e, Polrmt, Pomgnt2, Pou6f1, Ppa1, Ppan, Ppdpf, Ppfibp1, Ppfibp2, Ppil1, Ppil2, Ppm1f, Ppm1g, Ppp1ca, Ppp1r13b, Ppp1r14b, Ppp1r21, Ppp1r3c, Ppp1r7, Ppp2ca, Ppp2r1a, Ppp2r1b, Ppp2r5a, Ppp2r5c, Ppp3cc, Ppp4r3a, Ppp6r2, Pprc1, Pqbp1, Preb, Prelid2, Prep, Prkaca, Prkag1, Prkar1a, Prkar2a, Prkd3, Prkdc, Prmt1, Proser2, Prpf19, Prpf6, Prpsap1, Prrc1, Prrc2a, Prrc2b, Prune1, Prxl2c, Psen2, Psma1, Psma2, Psma5, Psma7, Psmb1, Psmb2, Psmb3, Psmb4, Psmb7, Psmc1, Psmc2, Psmc3, Psmc4, Psmc5, Psmc6, Psmd1, Psmd11, Psmd12, Psmd13 (PMID 39298647)
- Psmd2, Psmd3, Psmd4, Psmd6, Psmd7, Psmd8, Psme4, Psmg2, Ptbp1, Pter, Ptges3, Ptk2, Ptp4a2, Ptpa, Ptpn21, Ptpn3, Ptpn9, Ptprf, Ptprk, Ptprt, Pttg1ip, Puf60, Pum3, Pvr, Pwp2, Pwwp2b, Pxdc1, Pxdn, Pxmp4, Pxylp1, Pyurf, Pzp2, Qars1, Qpctl, Qrich1, Qsox2, R3hcc1, Rab11b, Rab11fip4, Rab1a, Rab21, Rab32, Rab34, Rab3d, Rab40c, Rab4a, Rabepk, Rabggtb, Rabl3, Rack1, Rad23b, Rad51b, Radx, Raf1, Rai14, Ran, Ranbp10, Ranbp2, Rap1gap, Rapgef2, Rara, Rarres1, Rars1, Rasa2, Rasl11b, Rassf1, Rassf8, Rb1, Rbbp7, Rbfox2, Rbks, Rbm10, Rbm15b, Rbm3, Rbm3-ps, Rbmx, Rbp4, Rbpms, Rcc1l, Rcc2, Rcn2, Rcor1, Rcor2, Rec114, Reep4, Reep6, Reg3b, Relch, Rell1, Ren1, Reps1, Resf1, Rest, Retnlg, Retsat, Rexo2, Rexo4, Rft1, Slc52a2, Rfx4, Rfxank, Rgp1, Rgs5, Rhag, Rhbdd1, Rhbdf2, Rhob, Rhoc, Rhod, Ric8a, Rint1, Rlim, Rmdn2, Rnaseh2a, Rnd1, Rnf11, Rnf121, Rnf123, Rnf125, Rnf126, Rnf141, Rnf144b, Rnf149, Rnf40, Rnf43, Rnft1, Rnpep, Rogdi, Rpap3, Rpl10a, Rpl12, Rpl18a, Rpl23, Rpl26, Rpl28, Rpl30, Rpl34, Rpl36a, Rpl37, Rpl37a, Rpl4, Rpl5, Rpl7l1, Rpl8, Rplp0, Rplp2, Rprd2, Rps10, Rps2, Rps26, Rps28 (PMID 39298647)
- Rps3a1, Rps6ka1, Rps6kb2, Rps8, Rps9, Rpusd3, Rrad, Rrbp1, Rrp1, Rrp12, Rrp36, Rsad1, Rsl1d1, Rsph3b, Rspo3, Rtcb, Rtf2, Rtn4rl1, Rtp3, Rufy1, Rusc2, Rxra, Rxrg, S100a1, S100a11, S1pr1, S1pr2, Sae1, Samd4, Sap30bp, Sars1, Sash1, Saysd1, Sbno2, Sc5d, Scaf1, Scamp1, Scand1, Scarb1, Scarf2, Scfd1, Scfd2, Scn1b, Scp2, Scrib, Scyl2, Scyl3, Sdad1, Sdc2, Sdhaf1, Sdr39u1, Sdr42e1, Sdr9c7, Sdsl, Sebox, Sec11a, Sec13, Sec14l2, Sec16a, Sec16b, Sec22b, Sec23b, Sec23ip, Sec24c, Sec24d, Sec31a, Sec61a1, Sec61g, Sec63, Sel1l, Sel1l3, Selenoi, Selenos, Sema4c, Senp5, Senp6, Sephs1, Septin7, Septin9, Serbp1, Serhl, Serinc1, Serinc2, Serinc5, Serpina10, Serpina11, Serpina1d, Serpina1e, Serpina3c, Serpina3k, Serpina3m, Serpina5, Serpine1, Serpinf2, Serping1, Setd1a, Setd1b, Sf3a3, Sf3b4, Sfr1, Sgf29, Sgk2, Sgpl1, Sgpp1, Sgsh, Sgta, Sh3bgrl2, Sh3bp2, Sh3bp5, Sh3pxd2a, Shank2, Shc1, Shfl, Shroom3, Shtn1, Sidt2, Sigmar1, Simc1, Sin3b, Sirpa, Sirt5, Six5, Ski, Slc10a1, Slc11a2, Slc13a4, Slc13a5, Slc15a5, Slc16a1, Slc16a6, Slc17a5, Slc17a8, Slc17a9, Slc18a1, Slc19a2, Slc1a4, Slc20a2, Slc25a10, Slc25a12, Slc25a15, Slc25a16, Slc25a22, Slc25a25, Slc25a28, Slc25a39, Slc27a2, Slc27a5, Slc2a1, Slc30a10, Slc30a4 (PMID 39298647)
- Slc30a7, Slc33a1, Slc34a2, Slc35b4, Slc35d1, Slc35e1, Slc35g2, Slc37a2, Slc39a1, Slc39a13, Slc39a3, Slc39a7, Slc41a1, Slc45a3, Slc49a4, Slc4a1, Slc51b, Slc66a2, Slc6a16, Slc6a21, Slc6a6, Slc6a8, Slc9a8, Slco1c1, Slco2a1, Smad3, Smad7, Smagp, Smarcc1, Smarcd1, Smco4, Smg5, Smim13, Smim19, Smo, Smoc2, Smpd2, Smpd3, Smu1, Smurf1, Smyd1, Smyd5, Snap47, Snapc4, Snapc5, Snrnp70, Snrpd3, Sntb1, Sntg1, Snx19, Snx24, Snx29, Snx30, Snx33, Snx4, Snx7, Sorbs2, Sowahb, Sox6, Spast, Spata13, Spata22, Spata24, Spcs2, Spg21, Sphk2, Spns3, Sppl2a, Sppl2b, Spr, Spryd3, Spryd4, Spsb3, Spta1, Sqstm1, Srcin1, Srebf2, Srf, Srgap3, Srms, Srp19, Srp54a, Srp68, Srp72, Srpra, Srprb, Srrm4, Srsf3, Srsf6, Srxn1, Ssbp3, Ssh1, Ssr1, Ssr2, Ssx2ip, St3gal4, St6galnac6, St7l, St8sia6, Stard13, Stat5b, Steap3, Steap4, Stk16, Stk38, Stk40, Stom, Ston2, Stra6l, Strbp, Strip1, Sts, Stt3a, Stt3b, Stx18, Stx1b, Stx5a, Stxbp5, Sub1, Sumf2, Sumo3, Sun1, Suox, Supt5, Surf4, Svil, Syncrip, Syne1, Synj2, Synrg, Syt12, Syt9, Syvn1, Tab2, Taco1, Taf9, Tanc2, Tapbpl, Tapt1, Tars1, Tatdn2, Tax1bp1, Tax1bp3, Tbc1d15, Tbc1d24, Tbc1d7, Tbc1d8b, Tbcc, Tbccd1, Tbce (PMID 39298647)
- Tbck, Tbk1, Tbl3, Tbrg1, Tbrg4, Tbx3, Tbxa2r, Tc2n, Tcf25, Tcf3, Tcta, Tdp1, Tdrd7, Telo2, Tesk1, Tex2, Tfdp2, Tfe3, Tfg, Tfpt, Tfr2, Tfrc, Tgfa, Tgfbi, Tgfbr1, Tgfbrap1, Tgtp1, Thap4, Them6, Thoc2l, Thoc3, Thpo, Thra, Thrap3, Thtpa, Tifa, Timm10b, Timm23, Tirap, Tjp2, Tjp3, Tk2, Tlcd4, Tlk1, Tm4sf1, Tm4sf20, Tmbim1, Tmed4, Tmed5, Tmed7, Tmed9, Tmem123, Tmem135, Tmem141, Tmem147, Tmem167, Tmem168, Tmem176a, Tmem176b, Tmem18, Tmem181a, Tmem184a, Tmem19, Tmem203, Tmem205, Tmem214, Tmem219, Tmem243, Tmem248, Tmem250, Tmem263, Tmem267, Tmem268, Cdc50a, Tmem39a, Tmem41a, Tmem41b, Tmem51, Tmem62, Tmem63b, Tmem64, Tmem82, Tmem97, Tmem9b, Tmpo, Tmprss2, Tnfaip2, Tnfaip8l1, Tnk2, Tnpo2, Tnrc6a, Tob1, Toe1, Tomm70a, Top1mt, Top3b, Tor1a, Tor2a, Tpd52, Tpi1, Tpm1, Tprg1l, Tra2b, Traf3ip2, Trappc14, Trappc3, Trappc8, Trat1, Treh, Trim13, Trim14, Trim2, Trim30d, Trim5, Trim60, Trip4, Trip6, Trmt1, Trmt6, Trmt61a, Trmt9b, Trnau1ap, Trpc4ap, Trpt1, Trub2, Tsc22d3, Tsg101, Tshz2, Tsnax, Tspan17, Tspan18, Tspan31, Tspan33, Tspan9, Tspo, Tspo2, Tspyl2, Tsr3, Tssc4, Ttbk2, Ttn, Ttpa, Ttpal, Ttyh2, Tuba1c, Tuba4a, Tuba8, Tubb2a, Tubb4b, Tubg1 (PMID 39298647)
- Tubgcp2, Tubgcp6, Tut7, Txlna, Txndc11, Txndc15, Txndc17, Txndc5, Txnl1, Txnrd1, Tymp, Tysnd1, U2af1, Uap1, Uap1l1, Uba1, Ube2e2, Ube2g2, Ube2i, Ube2j1, Ube2k, Ube2o, Ubfd1, Ubqln1, Ubqln2, Ubr3, Ubr5, Ubxn1, Ubxn2a, Ubxn4, Ufd1, Ufl1, Ugdh, Ugt2b35, Unc119, Unc119b, Unc45a, Unc50, Unc93a, Unc93a2, Upf3b, Urad, Uros, Use1, Uso1, Usp10, Usp34, Usp4, Usp5, Usp6nl, Usp7, Usp9x, Utp14b, Uty, Vangl1, Vars1, Vasn, Vcl, Vdac3, Vezt, Vkorc1l1, Vmp1, Vnn3, Vps11, Vps13b, Vps13c, Vps26b, Vps28, Vps37b, Vps37c, Vps41, Vps54, Vsig10, Vtcn1, Vtn, Vwce, Wars1, Washc1, Wdr37, Wdr6, Wdr77, Wdr83, Wdr89, Wdr90, Wdr91, Wdtc1, Wfs1, Whamm, Wipi1, Wipi2, Wrap73, Wrnip1, Wsb1, Wwc1, Xaf1, Xbp1, Xlr3a, Xpnpep1, Xpo5, Xpo6, Xpot, Xrcc5, Xylt2, Yap1, Yars1, Yipf5, Ykt6, Ypel2, Yrdc, Ythdc2, Ythdf2, Zbtb22, Zbtb33, Zbtb7b, Zbtb7c, Zc2hc1a, Zc3h12a, Zc3h12d, Zc3h15, Zc3h7a, Zc3h7b, Zc3hc1, Zcchc9, Zfhx3, Zfhx4, Zfp106, Zfp207, Zfp213, Zfp316, Zfp322a, Zfp324, Zfp362, Zfp36l1, Zfp385a, Zfp512b, Zfp598, Zfp652, Zfp653, Zfp672, Zfp687, Zfp707, Zfp740, Zfp777, Zfp810, Zfp869, Zfp9, Zfpm1, Zfyve26, Zgrf1, Zmiz2 (PMID 39298647)
- Znrd2, Znrf1, Zswim1, Zswim8, Zyg11a (PMID 39298647)
- Acot1, Acot5, Acsm5, Adamts1, Adamts15, Adamts19, Adamts2, Adcy5, Adgra2, Adgre1, Adgrg2, Adh6a, Agt, Agtr2, Akr1c12, Akr1c18, Akr1cl, Alox5, Alox5ap, Ambp, Ang4, Anpep, Antxr1, Anxa1, Aox3, Apoe, Aqp5, Arg2, Ark2c, Arl11, Asgr2, Asphd2, Aspn, Atp12a, Atp6v1c2, Aurkb, Awat2, B3galnt1, Bicc1, Bmp1, Bmp7, Bmp8a, Bmper, Bspry, Bst2, Bub1, Bub1b, C1qb, C1qc, C1qtnf3, C5ar2, Cacna1g, Cacnb4, Calml3, Calml4, Cbr2, Ccdc80, Ccl12, Ccl2, Ccl3, Ccl6, Ccl7, Ccl8, Ccl9, Ccn1, Ccn2, Ccn5, Ccr2, Cd163, Cd209f, Cd248, Cd300lf, Cd34, Cd5l, Cd84, Cd9, Celf4, Cfd, Cfh, Cfp, Chi3l1, Chit1, Chmp4b, Chp2, Chst13, Cilp, Ckap4, Clca2, Cldn3, Clec10a, Clec4a2, Clec4d, Cmtm3, Col14a1, Col16a1, Col18a1, Col1a1, Col2a1, Col3a1, Col5a1, Col5a2, Col6a1, Col7a1, Col8a1, Cpxm1, Crip1, Csf1, Csf1r, Csn3, Ctla2a, Ctla2b, Ctnna2, Ctsk, Ctss, Cxcl14, Cxcl15, Cxcl5, Cyp4f15, Cyp7b1, Cysltr1, Dab2, Dbn1, Dcn, Ddah1, Ddx60, Defb1, Defb6, Dennd2a, Dio2, Dkk3, Dkkl1, Dnm1, Dok2, Dpep1, Dpysl3, Dusp4, Ear2, Edn1, Efemp1, Efhb, Egln3, Egr2, Ehd4, Elf5, Elovl4, Emilin2, Enah, Epb41l3, Eps8, Esrp2 (PMID 19484750)
- Etv4, Evi2a, F10, F13a1, Fam110b, Fam171b, Sack1e, Fap, Fbn1, Fbxo31, Fbxo33, Fbxw17, Fcer1g, Fcgr1, Fcgr2b, Fcgr3, Fcna, Fcrl2, Fgd4, Fgf7, Fhip1a, Fhl2, Fibin, Fkbp10, Fkbp11, Fkbp1b, Fkbp5, Flg, Fn1, Folr2, Foxa1, Frmd4b, Fst, G6pd2, Gabrb1, Gadd45g, Galnt16, Gas6, Gata3, Gdf10, Ggt1, Ggt5, Gipc2, Gja1, Gli3, Glipr2, Gng12, Gpsm2, Greb1, Grem2, Grn, Hacd4, Hacl1, Has1, Hbb-b2, Hc, Heph, Hmox1, Hp, Hspa1a, Hunk, Idi2, Ifi204, Ifi44, Ifit2, Ifitm3, Ifitm6, Ifitm7, Igfbp6, Igh, Ighg, Igh-VJ558, Iglv1, Igsf10, Igsf3, Igsf6, Il11ra1, Il1rl1, Il33, Ido1, Inmt, Irf6, Irx3, Irx5, Islr, Itga2b, Itgam, Itgav, Itprid1, Ivl, Jchain, Kcne2, Kdelr3, Kif23, Kit, Krt14, Krt15, Krt17, Krt18, Krt23, Krt4, Krt7, Krt79, Lama2, Lgals7, Lgi3, Lgmn, Pirb, Lilrb4b, Lima1, Lox, Loxl1, Loxl2, Lpar1, Lpgat1, Lratd1, Lrp1, Lrrc17, Lrrc25, Ltbp1, Lum, Ly6g6e, Ly86, Lypd3, Lyve1, Maf, Mafb, Mal2, Map3k6, Mapk13, Mark1, Mcub, Mecr, Meg3, Melk, Mfap2, Mfap4, Mfap5, Mfhas1, Mfsd2a, Mgarp, Mitf, Mmd2, Mmp14, Mmp2, Mrc1, Ms4a6c, Ms4a6d, Ms4a7, Ms4a8a (PMID 19484750)
- Msr1, Mt1, Mtcl2, Mtmr7, Mtss2, Mup1, Mup4, Mup5, Mx2, Mxra8, Myof, Naaa, Nbl1, Ndrg4, Nectin3, Nfe2l3, Nfil3, Ngef, Niban2, Nme4, Nnat, Npl, Nr2f1, Nt5dc2, Numbl, Nxn, Nxph3, Oas1b, Oas1f, Oas2, Oasl1, Oasl2, Ogn, Olfml2b, Olfml3, Omd, Osr2, Oxtr, P2ry6, P3h3, Padi4, Pamr1, Papln, Pappa, Pcsk5, Pdgfra, Pdia4, Pdlim7, Pdpn, Pdss1, Penk, Per2, Perp, Pgap6, Phactr1, Phlda1, Pilra, Pimreg, Pkp1, Pla1a, Plac8, Plac9, Plb1, Pld4, Plekha6, Plekhh1, Plin4, Plin5, Plod2, Pltp, Plxdc2, Ppp2r2b, Prg4, Prlr, Pros1, Proz, Prrx1, Prrx2, Prss35, Prtn3, Psapl1, Ptgis, Pth2r, Ptpn13, Ptpro, Ptprs, Ptx3, Rab15, Rab31, Rab3il1, Rab40b, Rasl10a, Rbp1, Retnla, Rgs18, Rgs3, Rhd, Rhou, Rnase2a, Rnase4, Rnf213, Rpp25, Rps6kl1, Rspo1, Rspo2, Rtp4, S100a10, S100a4, S100a6, S100a8, S100a9, S100b, Saa3, Scara3, Scg3, Sdc1, Sdk1, Septin11, Serpina3n, Serpinb5, Serpinb6c, Sfrp1, Sh3pxd2b, Sh3yl1, Siglec1, Slc13a3, Slc22a4, Slc41a2, Slc49a3, Slc4a4, Slc9a6, Slfn3, Slfn4, Slfn5, Slit2, Slit3, Slurp1, Smarcc2, Snai1, Sned1, Soat1, Socs2, Spag5, Spint1, Spon1, Spon2, Sprr2d, Srpx, St14, St3gal1 (PMID 19484750)
- Stab1, Stat2, Stc2, Sult5a1, Synpo, Tacc3, Tbx2, Tbxas1, Tfap2c, Tgfb2, Tgfb3, Tgfbr2, Tgm2, Thbd, Thbs2, Thbs4, Themis2, Timp1, Tlnrd1, Tlr2, Tlr7, Tlr8, Tmed3, Tmeff2, Tmem100, Tmem106a, Tmem119, Cdc50b, Tmem40, Tmem45a, Tmem54, Tnfrsf12a, Top2a, Tor3a, Tppp3, Trem2, Trex1, Trib3, Trim29, Trpc3, Trpd52l3, Tslp, Tubb6, Tuft1, Tyrobp, Unc5c, Usp18, Uts2, V165-D-J-C mu, Vcan, Vegfd, Vgll3, Wfdc18, Wnt5a, Xpnpep2, Zbp1, Zfp133-ps, Zfp503, Zxdc (PMID 19484750)
- Acss1, Aktip, Alcam, Aldoa, Alpl, Ank, Anxa3, Aoc1, Arg1, Arpc1b, Ass1, Atp6v1a, Atp6v1b2, Bcat1, Bhlhe40, Bsg, C1qa, Capg, Capn5, Ca2, Cd14, Cd24a, Cd55b, Cd68, Cdcp1, Ceacam1, Cebpb, Cela1, Cfi, Cftr, Ckmt1, Cndp2, Col6a3, Cp, Ctsa, Ctsc, Ctsh, Ctsl, Cyb561, Ddit4, Elf3, Eno1, Epcam, Erbb3, Ezr, Fam20c, Fam3d, Fcgbp, Fut2, Fxyd3, Gbp2, Glb1, Gng5, Golm1, Gsr, Gsto1, Gstt2, Gusb, Hoxb6, Hsd17b11, Ier3, Ifi202b, Ifit1, Ifit3, Inhbb, Irf7, Isg15, Jak3, Kcnn4, Krt13, Krt19, Krt8, Lamb3, Lamc2, Lcn2, Lgals3, Lgals3bp, Lrg1, Lsr, Ly6a, Ly6e, Man2b1, Mgst3, Mknk2, Mmp7, Muc1, Myb, Myh14, Myo1d, Nfkbiz, Nherf1, Padi2, Pafah1b3, Pepd, Pglyrp1, Pigr, Pkp2, Pld3, Prom1, Psmb10, Psmb8, Qsox1, Rasa4, Reep5, Sat1, Scarb2, Shisa5, Skap2, Slc39a4, Slc39a8, Slc44a4, Spp1, Sprr1a, SPRR2A, Sprr2b, Sprr2c-ps, Sprr2e, Sprr2g, Sprr2i, Spsb1, Sptlc2, Stard3, Stat3, Tacstd2, Trp53inp2, Ubl3, Uox, Wfdc2, Xdh (PMID 15289156)
- Anln, Atf4, Aurka, Birc5, Brca1, Brwd1, Ccne1, Cdc20, Cdc25c, Cdc7, Cdca5, Cdca8, Cdh3, Cdk2, Cdr2, Cenpa, Cenpe, Cenpf, Cenph, Chek1, Chek2, Chn2, Cit, Ckap2, Csnk1a1, Csnk1g3, Csrnp1, Csrnp3, Ctr9, Dbf4, Dll1, E2f2, E2f3, E2f6, Egfr, Epha2, Esco2, Espl1, Fgfr2, Fgfr3, Fosb, Fosl1, Fosl2, Foxm1, Fzd1, Gdf15, Gmnn, Hbegf, Hecw2, Hells, Heyl, Hipk2, Il17c, Ivns1abp, Junb, Jund, Kif11, Kif15, Kif22, Kif2c, KIF4A, Kifc1, Klk1b5, Kpna2, Maff, Mastl, Mcm2, Mdfic, Mtf1, Mybl2, Nab2, Nek2, Ngfr, Noct, Nrip1, Nubp1, Nusap1, Plk1, Plk2, Plk3, Plk4, Prkce, Prmt6, Ramp3, Rasd1, Rcc1, Rybp, Sertad1, Sgk1, Sgo1, Sik1, Skil, Smad5, Socs1, Socs3, Sox9, Stil, Tpx2, Twist2, Wnt10a, Wnt10b, Zbtb42, Zfp36, Zfp593 (PMID 25210133)
- Actb, Adam8, Aldh1a2, Ampd3, Apol7a, Atp13a3, Atp2c1, Bnip2, Cfb, Chtop, Cpsf4, Cwc22, Cyth2, Dnm2, Emc6, H2-Q5, Hsd17b2, Hyou1, Ifit1bl1, Ikzf5, Map4k5, Mrpl55, Nptn, P4ha3, Pla2g2e, Pmepa1, Prxl2a, Psca, Psme2, Pttg1, Rnf10, Rrp9, Serpinb6b, Slc25a13, Slc26a4, Snrpb2, Stk11, Swi5, Tmed2, Tpm3, Trabd, Wdfy1, Wdr1, Wfdc16 (PMID 30077407)
- Adh1, Atf5, Cldn7, Cstb, Ddost, Egr1, Fbln2, Fdft1, Gadd45a, Hspa4, Hspa5, Hsph1, Igf1, Map2k1, Mapre1, Nrp1, Padi1, Pnp, Rasl2-9, Slc7a5, Sprr2f, Sqle, Srsf2, Stip1 (PMID 14664709)
- Akirin1, Btbd10, C2cd2l, Cdc42se1, Chst8, Crispld2, Eif2s2, Etf1, Naip1, Nup50, Pde12, Ppp1r15b, Ppp4r1, Mak16, Rrp1b, Slc7a6, Tmem183a, Ube2f, Utp6 (PMID 25575267)
- Aplp1, Bcap31, Bcl7c, Fastkd2, Hprt1, Hras, Kitl, Pdcd2, Pdcd6, Rnf7, Serinc3, Siah1a, Siah2, Tia1 (PMID 22467019)
- Ar, Ccl11, Col6a2, Creb3l3, Dkk2, Foxo1, Hsd17b6, Il17rb, Il4ra, Sfrp4, Wnt6, Xiap (PMID 23144751)
- Acads, Agpat3, Asgr1, Cck, Cd151, Cd81, Cyp2g1, Faim2, Hsd17b7, Pkd1, Pnliprp1 (PMID 19693291)
- Csf2ra, Csf2rb, Csf3r, Ibsp, Igfbp4, Il1r2, Il1rn, Il4ra, Lifr, Tgfb1, Tnfrsf1a (PMID 12469912)
- Bcas1, Bpifc, Cldn10, Csf2, Dhrs9, F5, Gbp8, Krtap1-5, Ptprz1, Wasf3 (PMID 26879975)
- Axin1, Ccnb2, Cdk1, Dhcr24, Gna12, Mad2l1, Per1, Ppp2r2c, Ube2c (PMID 20826375)
- Acss2, Cyp21a1, G6pc1, Pnpla2, Rgs16, Scd1, Sort1 (PMID 28476547)
- Ccna2, Ccnb1, Ccnd1, Ccnd2, Ccnd3, Mif (PMID 11861973)
- Cdkn1a, Cdkn1b, Erbb2, Igf1r, Met (PMID 17640349)
- Clu, Ctsb, Gpx3, Mgst1, Pgr (PMID 11509743)
- Cyp11a1, Cyp19a1, Esrrg, Hsd17b3, Star (PMID 30196065)
- E2f1, Gadd45b, Mdm2, Myc (PMID 23684557)
- Adra2a, Adrb3, Fabp4 (PMID 15713686)
- Alas1, Alas2, Slc40a1 (PMID 16684588)
- Aqp3, Dsc2, Sprr2a1 (PMID 24052564)
- Arf4, Pcna, Vegfa (PMID 15591033)
- Cs, Ldha, Slc12a2 (PMID 37657410)
- Fas, Lep, Pparg (PMID 18359623)
- Hsf1, Hsp90aa1, Hspa1b (PMID 12927369)
- Mmp13, Mmp3, Mmp9 (PMID 19416213)
- Aicda, Apobec3 (PMID 19139166)
- Areg, Msx2 (PMID 17450229)
- Bcl2, Ptpn6 (PMID 17578864)
- C3, Gjb2 (PMID 12370124)
- Ctnnb1, Ctnnd1 (PMID 14648872)
- Cyp1b1, Cyp2c29 (PMID 16280380)
- Errfi1, Nr4a1 (PMID 20667977)
- Fos, Jun (PMID 11285193)
- G6pdx, Ltf (PMID 10433208)
- Ido1, P2ry14 (PMID 18367319)
- Il1a, Tnf (PMID 11473722)
- Mapk11, Trp53 (PMID 22314386)
- Nos2, Nos3 (PMID 17873880)
- Trpv5, Trpv6 (PMID 30061528)
- Wnt4, Wnt7b (PMID 19164167)
- Alb (PMID 10933757)
- Cckar (PMID 26789235)
- Cyp17a1 (PMID 18281260)
- Cyp2b10 (PMID 11075820)
- Cyp7a1 (PMID 35802278)
- Esr1 (PMID 10825672)
- Esr2 (PMID 14664715)
- Gh (PMID 22349083)
- Id1 (PMID 20031206)
- Il1r1 (PMID 15171707)
- Inhba (PMID 22285243)
- Kiss1 (PMID 24532816)
- Lpl (PMID 17974624)
- Naip2 (PMID 17901126)
- Nppc (PMID 9435603)
- Nr1i3 (PMID 16929008)
- Pou5f1 (PMID 20615461)
- Prl (PMID 29092056)
- Ptgs2 (PMID 14758024)
- Pth (PMID 17998272)
- Ptma (PMID 21195146)
- S100g (PMID 15509668)
- Stat5a (PMID 19920132)
- Tlr9 (PMID 28811679)
- Tnfsf11 (PMID 19401787)
- Ucp1 (PMID 21683088)

The compound results in decreased expression of mRNA:
- A1bg, A1cf, A4galt, Aadac, Aagab, Aamdc, Aard, AB124611, Abca6, Abca7, Abca8a, Abca9, Abcb6, Abcc12, Abcc6, Abcd1, Abcd4, Abcf1, Abcg1, Abcg5, Abcg8, Abhd13, Abhd14b, Abhd15, Abhd17b, Abhd18, Abhd6, Abi3, Ablim1, Acaca, Acad10, Acad12, Acad9, Acadsb, Acer2, Acmsd, Aco1, Acot13, Acot3, Acot4, Acot7, Acox1, Acp1, Acp5, Acsl5, Acsm1, Acsm2, Acsm5, Acss3, Actn1, Actr6, Acy1, Acy3, Acyp1, Adamdec1, Adarb1, Adcy4, Adcyap1r1, Adgre1, Adgre5, Adgrf1, Adgrf5, Adgrg7, Adgrl4, Adh1, Adh6b, Adhfe1, Adi1, Adprm, Adra1b, Adrb2, Adrb3, Afg1l, Afg2a, Afm, Afmid, Afp, Agmo, Agpat1, Agxt2, Ahctf1, Ahcy, Ahi1, Ahsa1, Aif1, Aifm2, Ak2, Ak3, Ak4, Akap10, Akap11, Akap8, Akirin2, Akr1b7, Akr1c12, Akr1c13, Akr1c14, Akr1c18, Akr1c19, Akr1c20, Akr1d1, Akt2, Alas2, Aldh1b1, Aldh1l1, Aldh2, Aldh3a2, Aldh3b3, Aldh4a1, Aldh6a1, Aldh7a1, Aldob, Als2, Amd2, Amigo2, Ammecr1l, Amotl2, Anapc13, Angel2, Angpt1, Angptl2, Angptl3, Ank, Ankfy1, Ankrd12, Ankrd13c, Ankrd17, Ankrd33b, Anks1, Anks4b, Ankub1, Ano8, Anpep, Anxa11, Anxa2, Anxa5, Anxa6, Aopep, Ap1g2, Ap1s2, Ap3m1, Ap4b1, Apba1, Apbb3, Apoa2, Apoc1, Apoc3, Apol11b, Apol9a, Apol9b (PMID 39298647)
- Apool, Aqp11, Aqp5, Aqp8, Arap3, Arf5, Arfgef2, Arfrp1, Arhgap21, Arhgap26, Arhgap30, Arhgap5, Arhgap6, Arhgdib, Arhgef12, Arhgef2, Arhgef26, Arhgef37, Arid5b, Arl13b, Arl4d, Arl5b, Arl6ip6, Armc12, Armc8, Armcx1, Arnt, Arrdc3, Arrdc4, Arsa, Ascc1, Asic5, Aspa, Ass1, Ate1, Atg14, Atg2b, Atg3, Atg9a, Atic, Atl2, Atosa, Atox1, Atp11b, Atp1a1, Atp1b1, Atp1b2, Atp23, Atp5f1b, Atp5f1c, Atp5if1, Atp5me, Atp5mk, Atp5pb, Atp5pf, Atp6v0a2, Atp6v0b, Atp6v0e2, Atp6v1d, Atp6v1e1, Atp6v1g1, Atp8a1, Auh, Aunip, Aurkb, Axl, Azin1, Azin2, B2m, B3galnt1, B4galt4, B4gat1, Bach1, Bag1, Baiap2l1, Bak1, Bank1, Banp, Basp1, Baz1a, Baz1b, Bcap31, Bcl10, Bcl11a, Bcl2l13, Bco2, Bdh2, Bdp1, Bhlhe40, Bhlhe41, Bicd2, Birc2, Birc5, Blnk, Blvra, Bmp2k, Bmper, Bnip2, Bnip3, Bphl, Brap, Brca1, Brd1, Bri3, Bst2, Btnl2, C1d, C1qa, C1qb, C1qc, C9, Cabin1, Cabp2, Cadps2, Calcoco1, Calcrl, Calhm6, Calm1, Calm3, Camk2a, Camk2b, Camk2n1, Cap1, Capg, Capza2, Ca1, Ca2, Ca3, Ca5a, Ca8, Ca9, Card10, Card6, Casp1, Casp3, Casp7, Cat, Cavin2, Cbfb, Cbll1, Cbr1, Ccbe1, Ccdc148, Ccdc171, Ccdc181, Ccdc3, Ccdc57, Ccdc85b, Ccl24, Ccl27a (PMID 39298647)
- Ccl6, Ccl8, Ccl9, Ccm2, Ccna2, Ccnd1, Ccnd2, Ccne2, Ccnt2, Ccny, Ccr3, Cct7, Cd163, Cd2, Cd207, Cd209b, Cd22, Cd300c2, Cd300e, Cd300ld4, Cd36, Cd44, Cd46, Cd47, Cd53, Cd5l, Cd68, Cd7, Cd72, Cd74, Cd86, Cdadc1, Cdc40, Cdc42ep4, Cdca7l, Cdh13, Cdh4, Cdip1, Cdk1, Cdk18, Cdkl4, Cdkn2a, Cds2, Cdx4, Cdyl, Cebpe, Cebpg, Cebpzos, Cela1, Celsr1, Cemip2, Cenph, Cenpl, Cenps, Cenpx, Cep152, Cep68, Cep85l, Cep95, Cers2, Cers6, Cert1, Ces1b, Ces1c, Ces1d, Ces1e, Ces1g, Ces2a, Ces2b, Ces2c, Ces2e, Ces3a, Cetn3, Cfap100, Cfap20, Cfhr1, Cfp, Cgnl1, Cgrrf1, Chac1, Chaf1a, Chaf1b, Chd1, Chd1l, Chd3, Chd7, Chd9, Chic2, Chid1, Chmp3, Chmp5, Chn2, Chrdl2, Chrm1, Chrna4, Chrne, Chtf18, Ciart, Cimip3, Cipc, Cirsr, Cisd1, Cited4, Ckap4, Ckb, Ckmt1, Clcn2, Clcn4, Clec1a, Clec1b, Clec2d, Clec2h, Clec3b, Clec4a2, Clec4a3, Clec4f, Clec4g, Clic6, Clip1, Clk1, Clk3, Clk4, Clmn, Cln5, Cln8, Cmah, Cmip, Cmtm8, Cndp2, Cnih4, Cnmd, Cnn1, Cnn3, Cnnm4, Cnot11, Cnot8, Cnppd1, Cnst, Cntfr, Cntrl, Coa6, Cobll1, Col14a1, Col27a1, Colec10, Colgalt2, Commd1, Commd6, Cops9, Coq10a (PMID 39298647)

Compound: Estradiol (MeSH D004958)
